Regulon: STB5 regulon (part 1 of 4)
Species: Saccharomyces cerevisiae S288c
Database: YEASTRACT+
Systematic name: YHR178W
Product: Stb5p
Targets: 4322 genes: 646 with DNA binding evidence, 4224 with expression evidence, 548 with both
Sign: positive means that the factor raises the gene's expression

lacZ - wt vs mutant promoter sequence (direct evidence; Hector 2009, PMID 19712762). Strain S288c. Condition: SD medium. Genes positively regulated (1):
YMR315W

ChIP (direct evidence; PMID 37345792). Strain BY4742. Condition: YPD medium. Genes bound (4):
SNQ2, YMR315W, ZWF1, ALD6

Chip-on-chip (direct evidence; Harbison 2004, PMID 15343339). Strain S288c. Condition: YPD medium; mid-log phase. Genes bound (50):
ERV15, KNH1, YDR010C, SNQ2, TVP23, CSN9, NVJ3, MFB1, GTB1, COX20, HEM1, YDR248C, DPL1, YEF1, CCM1, CRM1, DAP2, LIN1, REC104, YAP1801, MPC2, SOL3, STB5, GND1, SSP1,
POT1, BNR1, EMC2, BIR1, COY1, YKL177W, YLR152C, PBA1, YKE2, TAL1, DUS3, YLR402W, SCS7, YMR315W, GOR1, TOF1, SPC98, TCB1, YPL113C, YPL062W, ALD6, TIF6, TKL1, YPR076W, YER138C

ChIP-exo (direct evidence; Ouyang 2018, PMID 30107458). Strain CEN.PK 113-5D. Condition: Ethanol limitation. Genes bound (129):
VID24, SND3, ARA1, RIB7, AMN1, IFA38, FZO1, DTR1, SAT4, YPD1, GGC1, KNH1, SNQ2, YDR061W, IPT1, SNF11, CCW22, ADR1, COX20, HEM1, VHS1, YDR248C, YAP6, MTH1, SVF1,
MRP1, ATO3, APT2, GNP1, SDH7, STL1, HXT13, POL5, YEF1, ANP1, HYP2, ERG28, ACA1, SPO73, AQY3, DAK2, AGX1, DSD1, SUT1, MET13, ERG26, RME1, TAM41, CLB1, YAP1802,
MPC3, MGA1, RIE1, ENO1, COQ6, GND2, YHL041W, ERG11, SMF2, SOL3, STB5, GND1, RGI2, VHR1, IMA5, SFC1, HAP4, YKL063C, MSN4, IXR1, LAC1, CAP1, FOX2, DRE2, YLR152C,
TAL1, HMG1, RRN11, CAT2, PLB2, MOT3, NDE1, RGM1, SCS7, YMR315W, ADH6, GOR1, TOF1, ZWF1, FPR1, TOM70, NCS2, POR1, PHM7, DIS3, TAT2, TCB1, YVC1, RIO1, GCY1,
EFT1, PNS1, RPS30B, SER1, SFG1, FAA1, PUT4, CIN1, MSC6, RPS12, ALD4, UIP4, ATG5, ALD6, SKS1, RMI1, CMR3, YPR015C, GLN1, YPR063C, ROX1, TKL1, YPR148C, COR1, ECM13,
YBL029C-A, YBL029W, DPB11, SIP4

ChIP-exo (direct evidence; Ouyang 2018, PMID 30107458). Strain CEN.PK 113-5D. Condition: Aerobic glucose limitation. Genes bound (161):
VID24, SND3, SUP45, ARA1, AMN1, IFA38, SAT4, RRP43, RBK1, YPD1, KNH1, STP4, SIT4, SNQ2, CDC34, PST1, YDR061W, IPT1, SNF11, CCW22, ADR1, COX20, HEM1, VHS1, YDR248C,
YAP6, MTH1, SVF1, MRP1, ATO3, APT2, GNP1, SDH7, HXT13, POL5, YEF1, ANP1, HYP2, ERG28, ACA1, SPO73, PTP3, BMH1, AQY3, DAK2, DSD1, SUT1, MET13, AFT1, PMA1,
ERG26, YGR035C, RME1, TAM41, CLB1, ERG1, YAP1802, MPC3, MGA1, RIE1, ENO1, COQ6, GND2, YHL041W, SMF2, SOL3, STB5, GND1, RPI1, RGI2, VHR1, SYG1, MET30, IMA5, MDE1,
BNA1, HAP4, YKL063C, MSN4, PHD1, IXR1, FOX2, DRE2, PTR2, YLR152C, TAL1, ATR1, RPM2, UFO1, NTE1, HUG1, SML1, RRN11, CAT2, NDE1, RGM1, CLN1, YMR265C, RSN1, SCS7,
ATR2, CAT8, GPI12, HAS1, TDA1, YMR315W, ADH6, DDI2, WSC2, POP3, GOR1, TOF1, ZWF1, FPR1, TOM70, NCS2, POR1, MAN2, RIB4, RRP40, RPS19A, DIS3, TAT2, TCB1, YVC1,
ECM3, RKI1, RPS7A, NUP1, KTR1, RIO1, GCY1, EFT1, PNS1, GAC1, RPS30B, SER1, TPO4, MOD5, SFG1, COT1, YOR318C, HSH49, YOR342C, MSC6, RPS12, ALD4, ATG5, GIP3, ISU1,
ALD6, SKS1, RMI1, CMR3, YPR015C, GLN1, TKL1, COR1, ECM13, DPB11, SIP4

ChIP-exo (direct evidence; Ouyang 2018, PMID 30107458). Strain CEN.PK 113-5D. Condition: Nitrogen limitation. Genes bound (40):
ARA1, GGC1, KNH1, SNQ2, YDR061W, IPT1, SNF11, COX20, HEM1, YDR248C, YAP6, YEF1, BMH1, DSD1, ERG26, MGA1, COQ6, GND2, YHL041W, SOL3, STB5, GND1, SFC1, IXR1, YLR152C,
TAL1, NDE1, SCS7, YMR315W, ADH6, GOR1, TOF1, ZWF1, RIO1, GCY1, RPS12, ALD6, YPR015C, GLN1, TKL1

ChIP-exo (direct evidence; Ouyang 2018, PMID 30107458). Strain CEN.PK 113-5D. Condition: Anaerobic glucose limitation. Genes bound (52):
ARA1, KNH1, SNQ2, YDR061W, IPT1, SNF11, ADR1, COX20, HEM1, YDR248C, YAP6, MTH1, ATO3, APT2, YEF1, ANP1, HYP2, ACA1, SPO73, DSD1, MET13, RME1, TAM41, MGA1, COQ6,
GND2, YHL041W, SOL3, STB5, GND1, IMA5, SFC1, IXR1, FOX2, TAL1, NDE1, RGM1, YMR315W, ADH6, GOR1, TOF1, ZWF1, RIO1, GCY1, EFT1, PNS1, RPS12, ALD4, ALD6, YPR015C,
GLN1, TKL1

ChIP-exo (direct evidence; Holland 2019, PMID 30976803). Strain CEN.PK 113-5D. Condition: Cells were cultivated in chemostats in ethanol limited medium with a dilution rate of 0.1 h-1 at 30.C. Samples were collected after steady state was achieved for 48-60 h. Genes bound (401):
PBY1, RXT2, VID24, SND3, MUD1, MEC1, YBR137W, ATG42, SUP45, ARA1, TBS1, APD1, RIB7, AMN1, IFA38, FZO1, YPC1, COS111, ERV15, OM14, CTP1, PHO89, KCC4, SAT4, ADY2,
PMP1, RRP43, RBK1, SOR2, YPD1, FMP45, PRR2, GGC1, RGT2, HNT1, YDL124W, KNH1, SIT4, SNQ2, PST1, IPT1, SNF11, RLI1, GIS1, CPR1, RPA14, HOM2, UME6, MSS4, ADR1,
COX20, HEM1, VHS1, YAP6, MTH1, PHM6, SVF1, MRP1, SDH6, ATO3, PDR15, APT2, GNP1, SMT3, SNA2, STL1, DSF1, HXT13, PRB1, SOM1, POL5, RPL12A, GLY1, YEF1, ANP1,
HYP2, UBC8, EDC2, ERG28, FCY2, ICL1, PTP3, PUP3, RAD51, GDI1, FTR1, ECM32, AGX1, GAT1, MDJ1, KGD4, NIF3, BOL2, MIG2, CHC1, POX1, DSD1, SUT1, ITC1, MET13,
AFT1, MRH4, PUS2, SDS23, PDR1, ERG4, ERG26, MSB2, UGA1, ACB1, ORM1, NQM1, RME1, TAM41, PIL1, SHY1, BTN2, ECL1, GTO1, CYS4, ERG1, SNG1, YPP1, DIE2, SMI1,
PEX21, YAP1802, MPC3, LSC2, RIE1, COQ6, GND2, YOR1, IMA1, MAL13, MAL11, MAL12, RIM101, RIM4, SMF2, RTC3, YHR112C, FUR1, SOL3, STB5, GND1, SUC2, POT1, BNR1, KGD1,
POG1, RPI1, PRM5, CAB2, VHR1, MMF1, PCL7, SYG1, MET30, MPH1, AIM21, DAL2, DAL7, IMA5, MNN5, ERG20, SSY5, NCA3, MDV1, RNR2, VTC4, BNA1, CYC1, SFC1, SOD1,
ADO1, BAT2, URA1, MNN4, PEX1, PXA2, FAT3, TPO5, SNU114, NNK1, OAC1, HAP4, SEG2, CWP2, YET1, MNR2, MMO1, IXR1, MAE1, LAC1, MET14, FOX2, PRY2, UTH1, BET3,
MET1, PCK1, SDH2, TPO1, KNS1, PUF3, YEH1, IZH3, MIM2, ERG27, CCW12, HOG1, GID11, STM1, UPS2, IDP2, YLR297W, YHC1, ECM38, EXG1, ACO1, NMA1, MID2, TAL1, VID22,
STP3, FBP1, DUS3, SFP1, CUE4, TSL1, RPM2, ATP18, TDA9, HMG1, NTE1, HUG1, SML1, CAT2, ERG6, YAP1, PLB2, PLB1, ADI1, HXT2, ERG5, EIS1, HOF1, MSN2, SUB1,
YET2, MOT3, ISF1, SPG4, RPL15B, PKR1, GID8, GAT2, NDE1, LDO16, SWP1, RGM1, ICY1, RSN1, SCS7, CAT8, GPI12, TDA1, SCW10, GAS1, YMR315W, ADH6, WSC2, POP3, GOR1,
TOF1, ZWF1, PDR16, ALG9, MGS1, SPS19, YNL190W, FPR1, TOM70, NCS2, DCP2, MLS1, SUN4, AQR1, POR1, HHT2, HHF2, ARE2, ALG12, EGO4, GRE2, RIB4, RRP40, MDH2, TRM13,
SMF1, RPS19A, ZEO1, PHM7, GPD2, DDR2, DIS3, TAT2, RCL1, IZH2, BUD21, TCB1, YVC1, ECM3, NUP1, KTR1, RGS2, RIO1, GCY1, ELG1, PNO1, MDM32, PDR5, PNS1, YRR1,
DDP1, SYC1, DCI1, RPS30B, SER1, MCP1, WTM2, TPO4, RPS10A, SFG1, COT1, HSH49, YOR342C, PUT4, MSC6, RPS12, ALD4, GDH1, UIP4, OYE3, ATG5, PPT2, GIP3, ISU1, PEX25,
CAR1, RPL21B, ALD6, SUR1, LGE1, LEE1, SKS1, CIT3, YOP1, NTO1, GLN1, TKL1, RGC1, AXL1, GPH1, HDA3, AOS1, BDH1, SSA1, EFB1, TFC3, YAT1, ECM21, ATP1, COR1,
ECM13, FUI1, PET9, YBL029C-A, SCT1, HTA2, HTB2, NTH2, DSF2, HHF1, HHT1, SCO1, CHS2, REG2, RFS1, YRO2, TAT1, HSP26, TEC1, YBR085C-A, SIP4, NET1, SDH9, CSH1, LYS20,
SPO24

ChIP-exo (direct evidence; Holland 2019, PMID 30976803). Strain CEN.PK 113-5D. Condition: Cells were cultivated in chemostats in respiratory glucose limited medium with a dilution rate of 0.1 h-1 at 30.C. Samples were collected after steady state was achieved for 48-60 h. Genes bound (398):
PBY1, RXT2, VID24, SND3, CYC8, YBR137W, ATG42, SUP45, ARA1, TBS1, APD1, RIB7, AMN1, IFA38, FZO1, YPC1, COS111, ERV15, OM14, AAG1, SSH1, CTP1, KCC4, SAT4, ADY2,
PMP1, RRP43, RBK1, SOR2, YPD1, FMP45, PRR2, HEM3, RTN2, GGC1, RGT2, KNH1, SIT4, SNQ2, PST1, IPT1, SNF11, RLI1, HOM2, UPC2, ADR1, COX20, HEM1, RTN1, LYS4,
VHS1, YAP6, MTH1, HXT7, HXT6, SVF1, MRP1, ATO3, PDR15, APT2, YHP1, PPN1, GNP1, SMT3, SNA2, STL1, DSF1, HXT13, PRB1, SOM1, POL5, RPL12A, GLY1, YEF1, ANP1,
HYP2, EDC2, ERG28, FCY2, GPP2, PTP3, GDI1, AGX1, GAT1, MDJ1, HSP12, QCR6, NIF3, BOL2, MIG2, CHC1, POX1, DSD1, SUT1, ITC1, MET13, AFT1, MRH4, PUS2, SDS23,
MIG1, PDR1, ERG4, ERG26, UGA1, ACB1, ORM1, NQM1, RME1, TAM41, PIL1, SHY1, BTN2, ECL1, GTO1, CYS4, CHO2, ERG1, SNG1, YPP1, DIE2, SMI1, PEX21, YAP1802, MPC3,
RIE1, COQ6, GND2, SCW4, YOR1, IMA1, MAL11, MAL12, RIM4, SMF2, RTC3, SOL3, STB5, GND1, POT1, BNR1, POG1, RPI1, PRM5, CAB2, MAM33, VHR1, GPP1, MMF1, PCL7,
SYG1, MET30, PDR11, MPH1, AIM21, DAL7, IMA5, MNN5, ERG20, SSY5, INO1, URA2, NCA3, MDV1, PRM10, RNR2, VTC4, BNA1, UTR1, ISY1, SFC1, SOD1, ADO1, BAT2, MNN4,
PXA2, FAT3, OAC1, HAP4, SEG2, CWP2, YET1, MNR2, ASK1, SFK1, MMO1, IXR1, MAE1, LAC1, CAP1, MET14, FOX2, UTH1, BET3, MET1, PCK1, SDH2, TPO1, KNS1, IZH3,
RPL15A, SPT8, ERG3, HOG1, GID11, STM1, ACS2, RNH203, IDP2, YLR297W, YHC1, ECM38, EXG1, ACO1, NMA1, MID2, TAL1, VID22, STP3, FBP1, DUS3, SFP1, ATR1, CUE4, TSL1,
RPM2, ATP18, TDA9, HMG1, NTE1, HUG1, SML1, CAT2, ERG6, YAP1, PLB1, HXT2, ERG5, EIS1, HOF1, MSN2, SUB1, YET2, MOT3, ISF1, SNZ1, SPG4, RPL15B, GID8, GAT2,
NDE1, LDO16, SWP1, DDR48, RGM1, ICY1, PFK2, RSN1, SCS7, CAT8, TDA1, SCW10, GAS1, YMR315W, ADH6, WSC2, POP3, GOR1, TOF1, ALP1, LYP1, ZWF1, PDR16, ALG9, MGS1,
SPS19, YNL190W, FPR1, YNL134C, TOM70, NCS2, CYB5, RAS2, EOS1, SUN4, AQR1, POR1, HHT2, HHF2, PHO91, ARE2, EGO4, GRE2, RIB4, RRP40, MDH2, TRM13, RPS19A, ZEO1, PHM7,
GPD2, DDR2, DIS3, TAT2, RCL1, IZH2, CIN5, MSA1, BUD21, TCB1, YVC1, ECM3, NUP1, KTR1, RGS2, RIO1, GCY1, ELG1, PNO1, MDM32, PDR5, PNS1, YRR1, DDP1, SYC1,
RPS30B, SER1, MCP1, WTM2, WTM1, PNT1, TPO4, SFG1, COT1, HSH49, YOR342C, PUT4, MSC6, RPS12, ALD4, UIP4, OYE3, ATG5, PPT2, GIP3, ISU1, PEX25, CAR1, RPL21B, ALD6,
SUR1, LGE1, LEE1, SKS1, YOP1, GLN1, ROX1, TKL1, RGC1, AXL1, GPH1, HDA3, AOS1, BDH1, SSA1, EFB1, TFC3, YAT1, ECM21, ATP1, PRX1, COR1, ECM13, FUI1, PRE7,
PET9, YBL029C-A, SCT1, HTA2, HTB2, NTH2, UGA2, HHF1, HHT1, YRO2, BAP2, TAT1, HSP26, YBR085C-A, SIP4, NET1, UBX6, SDH9, MHP1, CSH1, LYS20, GIP2, SPO24

ChIP-exo (direct evidence; Holland 2019, PMID 30976803). Strain CEN.PK 113-5D. Condition: Cells were cultivated in chemostats in anaerobic glucose limited medium with a dilution rate of 0.1 h-1 at 30.C. Samples were collected after steady state was achieved for 48-60 h. Genes bound (226):
RXT2, VID24, SND3, YBR137W, SUP45, ARA1, RIB7, AMN1, IFA38, FZO1, COS111, ERV15, OM14, KCC4, SAT4, RRP43, RBK1, SOR2, YPD1, KNH1, SIT4, SNQ2, PST1, IPT1, SNF11,
RLI1, HOM2, UPC2, ADR1, COX20, HEM1, VHS1, YAP6, MTH1, HXT7, SVF1, MRP1, ATO3, PDR15, APT2, GNP1, SMT3, SNA2, DSF1, HXT13, SDD1, POL5, YEF1, ANP1, HYP2,
ERG28, PTP3, GDI1, ZNF1, NIF3, BOL2, MIG2, CHC1, POX1, DSD1, SUT1, MET13, AFT1, SDS23, PDR1, ERG4, ERG26, RME1, MUP1, PIL1, SHY1, BTN2, ECL1, ERG1, PEX21,
YAP1802, MPC3, RIE1, COQ6, GND2, SCW4, YOR1, SMF2, SOL3, STB5, GND1, POT1, BNR1, RPI1, PRM5, FIS1, EFM4, VHR1, SYG1, MET30, MPH1, AIM21, IMA5, ERG20, MDV1,
BNA1, SFC1, BAT2, NNK1, OAC1, HAP4, CWP2, MMO1, IXR1, LAC1, MET14, FOX2, UTH1, TPO1, KNS1, RPL15A, HOG1, GID11, STM1, IDP2, YHC1, ECM38, ACO1, TAL1, VID22,
STP3, FBP1, DUS3, SFP1, INA1, ATR1, RPM2, HMG1, NTE1, HUG1, CAT2, ERG6, YAP1, HXT2, ERG5, SUB1, YET2, MOT3, ISF1, GAT2, NDE1, RGM1, ICY1, RSN1, SCS7,
CAT8, TDA1, SCW10, YMR315W, ADH6, WSC2, POP3, GOR1, TOF1, ZWF1, ALG9, MGS1, SPS19, FPR1, YNL134C, TOM70, NCS2, SUN4, AQR1, POR1, RIB4, RRP40, MDH2, TRM13, RPS19A,
ZEO1, PHM7, DIS3, TAT2, IZH2, MSA1, BUD21, YVC1, ECM3, NUP1, KTR1, RGS2, RIO1, GCY1, ELG1, PNS1, SYC1, RPS30B, SER1, TPO4, SFG1, COT1, HSH49, YOR342C, MSC6,
RPS12, ALD4, FIT2, DIP5, UIP4, OYE3, ATG5, PPT2, GIP3, ISU1, PEX25, ALD6, SUR1, LGE1, LEE1, GLN1, TKL1, TEF1, BDH1, SSA1, EFB1, YAT1, COR1, ECM13, SIP4,
SPO24

ChIP-exo (direct evidence; Holland 2019, PMID 30976803). Strain CEN.PK 113-5D. Condition: Cells were cultivated in chemostats in nitrogen limited medium with a dilution rate of 0.1 h-1 at 30.C. Samples were collected after steady state was achieved for 48-60 h. Genes bound (186):
RXT2, VID24, SND3, YBR137W, SUP45, ARA1, RIB7, AMN1, IFA38, FZO1, NTC20, RPS9B, ERV15, SAT4, RRP43, RBK1, SOR2, YPD1, FMP45, PRR2, GGC1, KNH1, SNQ2, PST1, IPT1,
SNF11, HOM2, ADR1, COX20, HEM1, VHS1, YAP6, MTH1, HXT3, SVF1, MRP1, ATO3, APT2, HXT13, YEF1, HYP2, ERG28, AGX1, GAT1, NIF3, BOL2, MIG2, DSD1, MET13, GUP1,
AFT1, SDS23, ERG26, ACB1, ORM1, RME1, SHY1, CHO2, ERG1, DIE2, SMI1, PEX21, RIE1, COQ6, GND2, SCW4, RIM4, SMF2, SOL3, STB5, GND1, RPI1, VHR1, SYG1, MET30,
MPH1, AIM21, IMA5, NCA3, MDV1, MDE1, BNA1, SFC1, SOD1, ADO1, BAT2, FAT3, HAP4, CWP2, YET1, MNR2, MMO1, IXR1, LAC1, MET14, FOX2, BCH2, BET3, MET1, TPO1,
HOG1, IDP2, YHC1, ECM38, TAL1, VID22, STP3, FBP1, DUS3, SFP1, ATR1, HMG1, CAT2, ERG6, YAP1, PLB1, ADI1, MOT3, LDO16, SWP1, RGM1, SCS7, CAT8, GPI12, TDA1,
YMR315W, ADH6, WSC2, POP3, GOR1, TOF1, ZWF1, FPR1, YNL134C, NCS2, POR1, GRE2, RPS19A, PHM7, GPD2, DIS3, TAT2, RCL1, IZH2, TCB1, YVC1, RIO1, GCY1, PNS1, DCI1,
RPS30B, SER1, PNT1, TPO4, SFG1, COT1, YOR342C, PUT4, MSC6, SNX3, HAP5, RPS12, ALD4, UIP4, OYE3, ATG5, PPT2, GIP3, ISU1, PEX25, RPL21B, ALD6, NTO1, GLN1, TKL1,
CSA1, DPB2, HDA3, AOS1, YAT1, COR1, ECM13, HSP26, SIP4, UTP18, SDH9

ChIP-exo (direct evidence; Rossi 2021, PMID 33692541). Strain BY4741. Condition: YPD medium, 25.C. Genes bound (179):
YAL064W, TEF2, ICS2, AMN1, ERV15, DFP3, SAT4, HXT15, KNH1, GAL3, SNQ2, ENA5, ENA2, ENA1, MAK21, YDR061W, COX20, HEM1, VHS1, YDR248C, YDR249C, YAP6, SWM1, PDR15, APT2,
SSN2, PKH1, GNP1, SMT3, API2, SNA2, GLY1, IES6, GDA1, YEF1, ANP1, UTR5, HYP2, MTC7, MCM3, GCN4, YEL008W, MIT1, ARB1, PHM8, SPO73, PTP3, ECM32, AGP3, GAT1,
QCR6, PHO4, SCS3, MET13, HSF1, OLE1, PMA1, BRP1, CAX4, MUP1, ERG25, YHL041W, WSC4, ERG11, YAP1801, MPC2, SOL3, ENO2, STB5, RGD3, GND1, IMA3, POT1, BNR1, HXT9,
IMA5, RPS14B, DAS1, AIM25, MNN4, PTK1, LOT5, FAS1, YKL097C, CWP2, FOX2, YKR041W, UTH1, PTR2, TPO1, ISA1, PDC1, CCW12, HOG1, YLR152C, YLR156W, YLR159W, YLR161W, YLR162W, TAG1,
IDP2, RSO55, EXG1, TAL1, ILV5, DUS3, DIF1, CAR2, PHO84, MIN4, YAP1, NAT4, MOT3, NDE1, CIK1, CLN1, SCS7, FKS3, PRE5, YMR315W, ADH6, WSC2, GOR1, ZWF1, NAR1,
RPL9B, HXT17, MAN2, HXT11, MDH2, RPS19A, PLB3, RCL1, YVC1, RPS7A, GCY1, ATG40, PDR5, PNS1, RPS30B, ENV9, SRL1, MOD5, YOR342C, TYE7, RPS12, MRS6, GIP3, ISU1, PEX25,
RPS6A, RPS9A, RPL21B, IRC15, SWI1, YPR015C, GLN1, YPR064W, ROX1, TKL1, TEF1, GRS2, CDC19, SSA1, EFB1, RPL23A, YBL044W, ECM13, YBL029C-A, YDR246W-A, YDR524C-B, YGR035W-A, YIR018C-A, YLR156C-A, YLR406C-A,
YMR272W-B, YOR161C-C, SPO24, YLR159C-A

Northern blot - wt vs TF mutant (indirect evidence; Akache 2002, PMID 11943786). Strain S288c. Condition: Exponential-phase cells cultivated in SC medium. Genes positively regulated (2):
PDR16, PDR5

Microarray analysis - wt vs TF mutant (indirect evidence; Reimand 2010, PMID 20385592). Strain S288c. Condition: YPD medium; mid-log phase. Genes positively regulated (2):
LSB3, YAL042C-A

Microarray analysis - wt vs TF mutant (indirect evidence; Reimand 2010, PMID 20385592). Strain S288c. Condition: YPD medium; mid-log phase. Genes negatively regulated (1):
ABP140

RT-PCR - wt vs TF mutant (indirect evidence; Nishida-Aoki 2015, PMID 25487302). Strain S288c. Condition: grown in at 30 .C in SDC medium, after exposure of isooctane for 60 min. Genes negatively regulated (1):
PDR5

RT-PCR - wt vs TF mutant (indirect evidence; Kim 2015, PMID 25527558). Strain S288c. Condition: YPD. Genes positively regulated (1):
GND1

RT-PCR - wt vs TF mutant (indirect evidence; Wang 2017, PMID 29034432). Strain BY4742. Condition: 30mM glycolaldehyde (GA) during 2h. Genes positively regulated (1):
OSI1

RT-PCR - wt vs TF mutant (indirect evidence; Wang 2017, PMID 29034432). Strain BY4742. Condition: 30 mM furfural (FF) during 2h. Genes positively regulated (1):
OSI1

RNA-seq - wt vs TF mutant (indirect evidence; Ouyang 2018, PMID 30107458). Strain CEN.PK 113-5D. Condition: Aerobic glucose limitation. Genes positively regulated (21):
IFA38, KNH1, HEM1, YDR248C, YEF1, DSD1, PMA1, SOL3, GND1, IMA4, SFC1, DRE2, YLR152C, TAL1, ATR1, GOR1, GCY1, RPS30B, MSC6, RPS12, ALD6

RNA-seq - wt vs TF mutant (indirect evidence; Ouyang 2018, PMID 30107458). Strain CEN.PK 113-5D. Condition: Nitrogen limitation. Genes positively regulated (11):
GGC1, KNH1, HEM1, YDR248C, DSD1, GND1, TAL1, NDE1, GOR1, RPS30B, MSC6

RNA-seq - wt vs TF mutant (indirect evidence; Ouyang 2018, PMID 30107458). Strain CEN.PK 113-5D. Condition: Ethanol limitation. Genes positively regulated (7):
KNH1, AGX1, SOL3, GND1, YLR152C, TAL1, TKL1

RNA-seq - wt vs TF mutant (indirect evidence; Ouyang 2018, PMID 30107458). Strain CEN.PK 113-5D. Condition: Anaerobic glucose limitation. Genes positively regulated (9):
KNH1, HEM1, APT2, GND1, MSN4, TAL1, RPS19A, RPS30B, RPS12

RNA-seq - wt vs TF mutant (indirect evidence; Ouyang 2018, PMID 30107458). Strain CEN.PK 113-5D. Condition: Anaerobic glucose limitation. Genes negatively regulated (3):
ADR1, YMR265C, CMR3

RNA-seq - wt vs TF mutant (indirect evidence; Ouyang 2018, PMID 30107458). Strain CEN.PK 113-5D. Condition: Aerobic glucose limitation. Genes negatively regulated (3):
BMH1, VHR1, RGM1

RNA-seq - wt vs TF mutant (indirect evidence; Ouyang 2018, PMID 30107458). Strain CEN.PK 113-5D. Condition: Nitrogen limitation. Genes negatively regulated (2):
YMR315W, YPR015C

RT-PCR - wt vs TF mutant (indirect evidence; PMID 37345792). Strain BY4742. Condition: YPD medium. Genes negatively regulated (3):
ATG10, ATG41, ATG8

RT-PCR - wt vs TF mutant (indirect evidence; PMID 37345792). Strain BY4742. Condition: YPD-N medium (nitrogen starvation). Genes negatively regulated (1):
ATG10

RT-PCR - wt vs TF mutant (indirect evidence; PMID 37345792). Strain BY4742. Condition: YPD medium. Genes positively regulated (2):
YMR315W, ALD6

RT-PCR - wt vs TF mutant (indirect evidence; PMID 37345792). Strain BY4742. Condition: YPD-N medium (nitrogen starvation). Genes positively regulated (2):
ATG29, ALD6

RT-PCR - wt vs TF mutant (indirect evidence; PMID 39082808). Strain BY4741. Condition: YNB medium. Genes positively regulated (3):
GND1, ZWF1, ALD6

RT-PCR - wt vs TF mutant (indirect evidence; PMID 39082808). Strain BY4741. Condition: YNB medium + 1,2m NaCl (osmotic stress). Genes positively regulated (3):
GND1, ZWF1, ALD6

Microarray analysis - wt vs TF mutant (indirect evidence; Larochelle 2006, PMID 16914749). Strain BY4741. Condition: Yeast cells were grown in rich medium, and diamide was added to a final concentration of 1.5 mM for 30 min. Genes positively regulated (333):
YBR090C, MAK5, RPB5, SWD3, REI1, CHA1, SPB1, ATG22, YCP4, PHO87, BUD23, PWP2, RSA4, GIT1, UGA4, NOP14, BPL1, NPC2, DBP10, SNQ2, YDR053W, IPT1, RRP8, TRM1, ECM18,
MKC7, ACL4, AHA1, COX20, YDR239C, YDR250C, BCP1, DXO1, ARO10, HPT1, RRP17, PUF6, SAM2, SIT1, POL5, GLY1, UTR2, HYP2, SNU13, NOP16, CHO1, TPA1, FCY21, VHR2, RNR1,
UTP7, YER084W, MET6, NSA2, LCP5, UBP5, CCA1, RAD3, AAD16, AAD6, RGD2, AGX1, MET10, YFR057W, MIG2, HOS2, STR3, ROK1, SUA5, PUS2, PYC1, OLE1, CGR1, KAP122, PMC1,
YGR035C, ORM1, MUP1, VHT1, SLX9, PCP1, YGR115C, UTP8, CBF2, ENP2, UBR1, HGH1, YGR210C, GPI1, CCH1, SDA1, GND2, YGR272C, PXR1, UPA1, ARN1, ECM29, GIC1, SSF1, RRP4,
ERG7, IPI1, HXT1, MSH1, DSE2, DCD1, PEX18, SOL3, NMD3, SPC97, GND1, IKI1, UTP9, RIX1, YIL168W, GUT2, RRT14, PRM5, UTP25, MMF1, SYG1, FAF1, SQT1, CBP1, NUC1,
ACO2, YJL182C, INO1, DAS1, RPA34, GCD14, YJL120W, NCA3, SAP185, MPP10, GPI14, URB2, LIA1, BUD4, RSM26, IBA57, NMD5, MET5, LOS1, DPH2, PRS1, LST4, EBP2, YKL169C, MCD4,
YKL162C, LTV1, YKL136W, RRN3, RAD27, CWP1, CYT2, RRP14, OSI1, URB1, MRT4, MET14, DBP7, RPC37, GAP1, TRM2, LAS1, TRZ1, MTD1, RPF2, NUP133, SRP40, BAS1, MMP1, RIX7,
ISA1, SPA2, SOF1, DRS1, DNM1, RLP24, CDC45, EMG1, PWP1, NOP56, PBA1, RSA3, UTP13, IRC20, YCS4, DBP9, CDA1, DIC1, TAL1, IKI3, UTP21, YLR419W, SEN1, TSR2, RPL6B,
LEU3, ERG13, PHO84, ATR1, URA5, YML096W, UTP14, YML082W, OGG1, RSE1, RRN11, YOX1, MIX17, PLB2, BUD22, ERG5, UTP15, ECM16, RRB1, FDO1, AIM36, GCV2, GUA1, RNT1, YHM2,
RSN1, TMA23, HAS1, ADE4, NIP1, ADH6, AAD14, TOS6, TRF5, HCH1, BOR1, RPA49, SSU72, POP1, RIO2, YNL203C, IPI3, CPT1, DBP2, IMP4, AQR1, GCD10, NOP2, RCM1, ATO2,
URK1, DBP6, ESF2, AIF1, YOL163W, PFK27, MCH4, REX4, BRX1, NOP12, IZH2, UTP23, RAT1, NOB1, BUD21, RGS2, LEU9, YOR121C, SFL1, PUP1, RET1, PUS7, YOR248W, RRP36, RRS1,
NOP58, SFG1, RPA43, RPA190, PRT1, YOR365C, DIM1, DIP5, CLN2, NEW1, BMS1, PUS1, NIP7, YPL205C, RTT10, RRD2, NOP53, NAN1, NOG1, ELP3, LEE1, NOP4, RRP12, CHL1, PDH1,
RPA135, NTO1, GLN1, MRD1, RRP9, MEP3, YPR142C, RRP15, NOC4, RPC82, AI5_ALPHA, FLC2, RBG1, FUN12, MAK16, FUN30, NUP170, PRS4, YBL062W, URA7, YBL028C, NCL1, SCT1, UTP20, FLR1,
YBR032W, HMT1, REG2, YBR051W, TAT1, TRL1, HCA4, HXT12

Microarray analysis - wt vs TF mutant (indirect evidence; Larochelle 2006, PMID 16914749). Strain BY4741. Condition: Yeast cells were grown in rich medium, and diamide was added to a final concentration of 1.5 mM for 30 min. Genes negatively regulated (143):
TPS1, ATG14, DTR1, DER1, SDS24, GPX2, PAF1, YCR013C, HMRA1, YCR101C, NUS1, DLD1, DHH1, MRK1, YDL034W, GPD1, GPM2, SES1, LYS14, HSP42, COQ4, MFB1, BTT1, HSP78, PAL1,
GGA1, ESC2, CAD1, BNA7, LRS4, SDC1, EMI2, YEL073C, SDD1, CYC7, PHM8, YER079W, ADK2, LAM5, YPI1, GSY1, IGD1, IRC6, HXK1, RMR1, VID30, BUD13, ARO5, VPS73, DUO1,
PRM8, ALG13, STF2, SNU71, FMP48, MCO32, ROM1, SHY1, YGR127W, YGR130C, PEX4, BTN2, XKS1, SPG1, CPD1, WSC4, CUP1-1, RTC3, PAL2, YHR112C, YAP1801, SET5, OM45, SLM1, SGA1,
YJL218W, MBB1, CYC1, URA8, NNR2, RCI50, YKL066W, MNR2, POM33, EMA19, REA1, RNH203, ECM22, FMS1, YET2, ISF1, RIM11, CVM1, PAI3, RNH1, FET4, BXI1, SPS18, NNR1, SWT21,
PHO23, SIS1, ARE2, PET494, COS10, CSS3, ZEO1, AIM39, RRT8, NTG2, CIN5, IRC23, DBP5, TMC1, VHS3, CRC1, PNS1, DCS2, GAC1, YOR186W, RCN2, DSC3, CLP1, PHR1, YPL247C,
TPK2, PRM4, PXA1, RNY1, CIP1, PUF2, YPR071W, ASR1, CUR1, BDH2, ADE1, IMD1, ACH1, DSF2, GAL1, YRO2, ECM2, IKS1

Microarray analysis - WT vs TF Deletion (indirect evidence; Reimand 2010, PMID 20385592). Strain BY4741; S288C; R1158. Condition: Standard YPD conditions Dataset ewxtracted from The Longhorn Array Database (LAD). Transcription factor gene deletion. Genes negatively regulated (141):
TIM12, PHO5, AGP1, BUD3, YCR018C-A, HMRA1, YCR097W-A, RPL35A, RPL41A, SAS10, RPL35B, RPL41B, NSE4, AHK1, USO1, MBP1, MCH1, GPM2, VPS54, YDR034C-A, EMC10, LCB2, ECM18, YDR230W, PHM6,
HNT2, TIM11, YDR340W, ESF1, MOR1, MFA1, QCR7, YEF1, MNN1, SBH2, CAJ1, ALD5, YER138W-A, STE2, BUD27, LPD1, HSP12, RPL29, VPS45, AGA2, RPL24A, LEU1, YGR122C-A, RPL24B, YGR153W,
TAF1, PXR1, TIM10, RPL27A, RPS27B, CUP1-1, NOP10, LRP1, RPL42B, RPC10, YHR145C, BAT1, RRT14, FIS1, YIL060W, EMC5, BAR1, DJP1, RPA34, ROQ1, ISY1, URA1, PEX1, EBP2, OAC1,
CSE4, PRP16, HSU1, SNF7, PEP3, RPL37A, RPS30A, YLR334C, GAS2, URA4, RPN13, ATP18, SPC2, IOC4, YMR046W-A, CTF13, YMR158C-A, RPS10B, HOR7, TIF11, KRI1, SQS1, VID27, YNL146W, NOP15,
YOL166C, NOP8, RIB4, YOL134C, MDH2, ZEO1, YOL106W, ATP19, YOL013W-A, RPS30B, TOA1, RPB10, ISU2, PUS7, UBC11, YOR345C, GDH1, PLC1, APL5, TCO89, NOP53, KAP120, NOP4, YPR002C-A, ATP20,
LTP1, GDH3, YBL107W-A, YBL062W, FUI1, YBL028C, LSM2, HHF1, YBR012C, YDR365W-B, YOR343W-B, YPL257W-B, YBL101W-B, YBR012W-B, YGR161W-B, YLR410W-B

Microarray analysis - WT vs TF Deletion (indirect evidence; Reimand 2010, PMID 20385592). Strain BY4741; S288C; R1158. Condition: Standard YPD conditions Dataset ewxtracted from The Longhorn Array Database (LAD). Transcription factor gene deletion. Genes positively regulated (277):
TEF2, ADH5, GDT1, PGI1, PDB1, TSC10, HMLALPHA1, APA1, FUS1, LEU2, ILV6, PGK1, YCR013C, PMP1, ELO2, MATALPHA1, YCR041W, THR4, YIH1, SOL2, ABP1, YCR102C, GGC1, VCX1, SLC1,
YDL041W, PRP9, TSC13, NOP1, RPL4B, ARO3, HOM2, HMO1, NUP42, HEM1, RTN1, ASP1, KEI1, ATO3, NPL3, SSN2, RIB3, SAM2, FPR2, SNA2, CAB1, PCM1, GLY1, UTR4, PRO3,
CHO1, SAH1, GET2, OXA1, BMH1, PDA1, YFL067W, TUB2, SAD1, DUG1, COS12, HAP2, VRG4, SDT1, YGL199C, YIP4, ARC1, MF(ALPHA)2, YGL072C, SDS23, YGL039W, RME1, TPC1, ASN2, YGR137W,
YIP1, TYS1, TDH3, RPS0A, ENO1, GND2, SCW4, BGL2, ZUO1, MRP4, THR1, VMA16, HXT4, DMA1, EPT1, YCK1, CHS7, DSE2, ENO2, STB5, GND1, GPI16, ERG9, AIM46, RRD1,
PAN6, HIS5, POR2, GPP1, TIM44, RPL2B, SQT1, DAL4, LYS1, RPS14B, CIS3, LCB3, RPE1, YJL118W, PHS1, YJL015C, SAG1, TDH2, YJR015W, TAH11, YJR115W, TDA4, STE24, HOM6, RPS4A,
BAT2, SPE1, STE3, YKL177W, ZRT3, PIR1, CWP1, TEF4, IXR1, URB1, YKR012C, PRY2, DAL80, KAE1, UTH1, SHB17, NAP1, PSR1, AAT2, YLR030W, AFB1, YLR041W, NFG1, RPS0B, ERG3,
FRS1, PER33, ALT1, YLR101C, DPH5, SAM1, TUB4, GSP1, YLR302C, MET17, PEX30, MID2, YLR339C, RPP0, TAL1, ELO3, YLR374C, STP3, YLR379W, CSR1, CCW14, MRPL4, GAB1, ERG13, PGA3,
ATR1, DAT1, CTK3, SEC65, TUB1, OST6, ADH3, ASC1, SWP1, ERG2, GAS3, FSH2, SCS7, ZDS1, DSK2, LCB1, ADH2, ELP6, ERR3, YNL337W, KRE1, MCK1, TOS6, WSC2, PRM1,
YIF1, YNL198C, YNL190W, TDA7, DMA2, YNL092W, MLF3, SUN4, YNL058C, YNL057W, POR1, LAP2, IDH1, ARC35, AGA1, TRM112, YNR061C, MDY2, ADH1, SPE2, TOS7, AKR2, RPL3, OST3, LSC1,
ATG40, PUP1, FYV12, GSP2, MCT1, WTM2, ENV9, SRL1, YOR248W, MRS2, MEK1, YOR376W, FIT2, FEX1, ERR1, ERR2, FEX2, FUM1, YAH1, YPL251W, RBD2, YPL229W, MF(ALPHA)1, SVS1, RPL5,
SSU1, GPI2, DIG1, CAM1, PHO85, YPR015C, YPR027C, PIN3, ERV46, FUN26, SYN8, CYS3, DFP2, YBL083C, ALG3, HEK2, IPP1, CDS1, RPL4A, RPS11B, TIP1, LYS20, YGR109W-A, LYS21, YPR158C-C,
YAL069W, YIL082W

RNA-seq analysis - TF Over-expression vs WT (indirect evidence; Bergman 2019, PMID 30924859). Strain cen.pk-113-5D. Condition: Grown in SD medium (2% glucose, 0.66% yeast nitrogen base and appropriate auxotrophic supplements) solidified with 2% agar; or in liquid SC medium (SD medium supplemented with amino acids and vitamins) at 30 °C. Transcription factor gene deletion. Genes negatively regulated (1542):
YAL064W-B, YBR096W, EXO84, YMC2, IML3, LYS2, GRS1, VMA2, SHE3, BMT2, MAK5, CNS1, IFA38, CDC28, YSY6, SMY2, RPS6B, RPS9B, YBR197C, TAF5, MCM7, MET8, ATG12, PYC2, YBR220C,
TDP1, MCX1, ABD1, AAG1, ISW1, RRT2, ENP1, HIS7, ARO4, DUT1, TRS20, TAE1, SHM1, REI1, SLM6, EFM2, CHK1, PAF1, DUG2, SSH1, CTP1, VBA2, SUL1, MRC1, KRR1,
SPB1, APA1, EMC1, RRP7, HIS4, AGP1, LEU2, SGF29, ILV6, LDB16, MRPL32, SAT4, ADY2, ADP1, CWH43, MAK31, HTL1, FEN2, RPS14A, ELO2, PHO87, TAF2, YCR043C, PER1, RSC6,
THR4, YIH1, RAD18, PAT1, SRB8, YCR087C-A, CDC39, YCR102C, AAD3, YDL241W, PHO13, OST4, SSB1, HO, TIM22, SHR3, MRPL11, ASF2, ARF1, RPL35A, RBS1, RPL41A, INH1, PCL9, DLD2,
GID12, DLD1, PAR32, GLT1, NRP1, CDC36, CMR1, MSH5, SAS10, RPC53, NOP14, COP1, BPL1, RPL41B, RPP1B, PCL2, CDC48, HNT1, UBP1, EXP1, NUP84, TRM3, RRP42, RPN6, PMT1,
PMT5, YDL085C-A, NDE2, SUB2, THI3, RPL31A, BRE1, AHK1, YET3, RPS29B, TSR1, RAD59, MCH1, PBP4, SLC1, LHP1, KNH1, SIT4, PRM7, BSC1, PUS9, DBP10, TSC13, ATP16, NHP10,
RMD1, SOK1, RPL4B, KCS1, DAS2, RPS11A, LYS14, RPC11, DBF4, EMC10, MAK21, LCB2, RPS13, DOS2, STN1, TVP23, SSS1, RRP1, VTC5, ILT1, DNF2, MSH6, TVP15, ARX1, TMS1,
FOB1, TRM1, INO2, SWF1, ARO1, YCF1, RGP1, PEX7, SAN1, MKC7, TAF12, GIR2, RPA14, YDR157W, HOM2, SAC3, ACL4, TRM82, SEC7, SUP35, NGG1, CCT6, SLY1, NUP42, MSS116,
EBS1, TCP1, UPC2, RAD9, GTB1, ADK1, HEM1, RTN1, LYS4, SEC26, YDR239C, PEX5, MNN10, TRS23, MET32, RKM4, YAP6, CIA1, RRP45, PHM6, SRP101, DPL1, PRO1, CFT1, RSC3,
SUM1, SSF2, DAD4, ASP1, TIM11, YSP2, GPI8, RQC1, SWR1, MRX8, YDR341C, YPS7, YPQ2, TRP4, EAF1, KEI1, YPR1, FRQ1, YRA1, CIN10, SAC7, SHE9, SXM1, NCB2, UTP5,
HPT1, RPB7, ADE8, SIZ1, RPL12B, SIP1, PPZ2, GPI19, DOT1, YDR444W, RPS17B, UTP6, STP1, SPP41, SNM1, KRE2, RIB3, MZM1, ITR1, RPL37B, SAM2, GMC1, EUG1, FPR2, RBA50,
FDC1, YDR541C, YEL077C, RMD6, DLD3, YEL067C, HPA3, CAN1, PCM1, HAT2, POL5, RPL12A, VMA8, GLY1, IES6, GTA1, GDA1, UTR2, RAD23, ANP1, SPF1, BUD16, VMA3, SNU13, GEA2,
